MYC (v-myc myelocytomatosis viral oncogene homolog (avian)) (part 3 of 3)
Signalling relations curated in SPIKE. Organism: Homo sapiens.

- Downstream: MYC inhibits (-) ATP8B1 by transcription regulation. MYC putative target genes [Zeller 2006, PMID 17093053]
- Downstream: MYC inhibits (-) CSRNP1 by transcription regulation. MYC putative target genes [Zeller 2006, PMID 17093053]
- Downstream: MYC activates (+) ATP5F1D by transcription regulation. MYC putative target genes [Zeller 2006, PMID 17093053]
- Downstream: MYC inhibits (-) ATP8A1 by transcription regulation. MYC putative target genes [Zeller 2006, PMID 17093053]
- Downstream: MYC activates (+) ACOT7 by transcription regulation. MYC putative target genes [Zeller 2006, PMID 17093053]
- Downstream: MYC inhibits (-) B4GALT1 by transcription regulation. MYC putative target genes [Zeller 2006, PMID 17093053]
- Downstream: MYC inhibits (-) B4GAT1 by transcription regulation. MYC putative target genes [Zeller 2006, PMID 17093053]
- Downstream: MYC inhibits (-) KLF6 by transcription regulation. MYC putative target genes [Zeller 2006, PMID 17093053]
- Downstream: MYC activates (+) COMTD1 by transcription regulation. MYC putative target genes [Zeller 2006, PMID 17093053]
- Downstream: MYC inhibits (-) COX4I2 by transcription regulation. MYC putative target genes [Zeller 2006, PMID 17093053]
- Downstream: MYC inhibits (-) CORO2A by transcription regulation. MYC putative target genes [Zeller 2006, PMID 17093053]
- Downstream: MYC activates (+) CLN6 by transcription regulation. MYC putative target genes [Zeller 2006, PMID 17093053]
- Downstream: MYC activates (+) CKS1B by transcription regulation. MYC putative target genes [Zeller 2006, PMID 17093053]
- Downstream: MYC inhibits (-) COL9A2 by transcription regulation. MYC putative target genes [Zeller 2006, PMID 17093053]
- Downstream: MYC activates (+) COCH by transcription regulation. MYC putative target genes [Zeller 2006, PMID 17093053]
- Downstream: MYC activates (+) DPH5 by transcription regulation. MYC putative target genes [Zeller 2006, PMID 17093053]
- Downstream: MYC activates (+) CEBPB by transcription regulation. MYC putative target genes [Zeller 2006, PMID 17093053]
- Downstream: MYC inhibits (-) CDKN2D by transcription regulation. MYC putative target genes [Zeller 2006, PMID 17093053]
- Downstream: MYC activates (+) CDCA7 by transcription regulation. MYC putative target genes [Zeller 2006, PMID 17093053]
- Downstream: MYC activates (+) CDC6 by transcription regulation. MYC putative target genes [Zeller 2006, PMID 17093053]
- Downstream: MYC inhibits (-) ADGRE5 by transcription regulation. MYC putative target genes [Zeller 2006, PMID 17093053]
- Downstream: MYC inhibits (-) CD44 by transcription regulation. MYC putative target genes [Zeller 2006, PMID 17093053]
- Downstream: MYC activates (+) CCT5 by transcription regulation. MYC putative target genes [Zeller 2006, PMID 17093053]
- Downstream: MYC activates (+) CCNJ by transcription regulation. MYC putative target genes [Zeller 2006, PMID 17093053]
- Downstream: MYC activates (+) CCNE2 by transcription regulation. MYC putative target genes [Zeller 2006, PMID 17093053]
- Downstream: MYC inhibits (-) CCM2 by transcription regulation. MYC putative target genes [Zeller 2006, PMID 17093053]
- Downstream: MYC activates (+) CBX6 by transcription regulation. MYC putative target genes [Zeller 2006, PMID 17093053]
- Downstream: MYC inhibits (-) CAMK1D by transcription regulation. MYC putative target genes [Zeller 2006, PMID 17093053]
- Downstream: MYC inhibits (-) CALM2 by transcription regulation. MYC putative target genes [Zeller 2006, PMID 17093053]
- Downstream: MYC inhibits (-) CASP1 by transcription regulation. MYC putative target genes [Zeller 2006, PMID 17093053]
- Downstream: MYC inhibits (-) CAPG by transcription regulation. MYC putative target genes [Zeller 2006, PMID 17093053]
- Downstream: MYC inhibits (-) CBFA2T3 by transcription regulation. MYC putative target genes [Zeller 2006, PMID 17093053]
- Downstream: MYC inhibits (-) CBFA2T2 by transcription regulation. MYC putative target genes [Zeller 2006, PMID 17093053]
- Downstream: MYC activates (+) SAPCD2 by transcription regulation. MYC putative target genes [Zeller 2006, PMID 17093053]
- Downstream: MYC activates (+) REEP4 by transcription regulation. MYC putative target genes [Zeller 2006, PMID 17093053]
- Downstream: MYC inhibits (-) CABIN1 by transcription regulation. MYC putative target genes [Zeller 2006, PMID 17093053]
- Downstream: MYC activates (+) C9orf40 by transcription regulation. MYC putative target genes [Zeller 2006, PMID 17093053]
- Downstream: MYC inhibits (-) LMBRD1 by transcription regulation. MYC putative target genes [Zeller 2006, PMID 17093053]
- Downstream: MYC activates (+) NREP by transcription regulation. MYC putative target genes [Zeller 2006, PMID 17093053]
- Downstream: MYC activates (+) GCFC2 by transcription regulation. MYC putative target genes [Zeller 2006, PMID 17093053]
- Downstream: MYC activates (+) EMG1 by transcription regulation. MYC putative target genes [Zeller 2006, PMID 17093053]
- Downstream: MYC activates (+) GGCT by transcription regulation. MYC putative target genes [Zeller 2006, PMID 17093053]
- Downstream: MYC activates (+) GTF3C6 by transcription regulation. MYC putative target genes [Zeller 2006, PMID 17093053]
- Downstream: MYC activates (+) PRICKLE4 by transcription regulation. MYC putative target genes [Zeller 2006, PMID 17093053]
- Downstream: MYC activates (+) CENPM by transcription regulation. MYC putative target genes [Zeller 2006, PMID 17093053]
- Downstream: MYC inhibits (-) DOP1B by transcription regulation. MYC putative target genes [Zeller 2006, PMID 17093053]
- Downstream: MYC inhibits (-) DIP2A by transcription regulation. MYC putative target genes [Zeller 2006, PMID 17093053]
- Downstream: MYC inhibits (-) ARHGEF7 by transcription regulation. MYC putative target genes [Zeller 2006, PMID 17093053]
- Downstream: MYC activates (+) ARIH2 by transcription regulation. MYC putative target genes [Zeller 2006, PMID 17093053]
- Downstream: MYC inhibits (-) ARL4C by transcription regulation. MYC putative target genes [Zeller 2006, PMID 17093053]
- Downstream: MYC inhibits (-) ARPC1B by transcription regulation. MYC putative target genes [Zeller 2006, PMID 17093053]
- Downstream: MYC activates (+) ARL5A by transcription regulation. MYC putative target genes [Zeller 2006, PMID 17093053]
- Downstream: MYC activates (+) ARL6IP6 by transcription regulation. MYC putative target genes [Zeller 2006, PMID 17093053]
- Downstream: MYC activates (+) ASS1 by transcription regulation. MYC putative target genes [Zeller 2006, PMID 17093053]
- Downstream: MYC activates (+) ASNS by transcription regulation. MYC putative target genes [Zeller 2006, PMID 17093053]
- Downstream: MYC inhibits (-) ARRDC3 by transcription regulation. MYC putative target genes [Zeller 2006, PMID 17093053]
- Downstream: MYC activates (+) ARPC5L by transcription regulation. MYC putative target genes [Zeller 2006, PMID 17093053]
- Downstream: MYC activates (+) ANAPC5 by transcription regulation. MYC putative target genes [Zeller 2006, PMID 17093053]
- Downstream: MYC activates (+) ANP32B by transcription regulation. MYC putative target genes [Zeller 2006, PMID 17093053]
- Downstream: MYC inhibits (-) APBB1IP by transcription regulation. MYC putative target genes [Zeller 2006, PMID 17093053]
- Downstream: MYC activates (+) APEH by transcription regulation. MYC putative target genes [Zeller 2006, PMID 17093053]
- Downstream: MYC inhibits (-) APOL3 by transcription regulation. MYC putative target genes [Zeller 2006, PMID 17093053]
- Downstream: MYC activates (+) NAE1 by transcription regulation. MYC putative target genes [Zeller 2006, PMID 17093053]
- Downstream: MYC activates (+) APP by transcription regulation. MYC putative target genes [Zeller 2006, PMID 17093053]
- Downstream: MYC activates (+) ARHGAP6 by transcription regulation. MYC putative target genes [Zeller 2006, PMID 17093053]
- Downstream: MYC activates (+) APRT by transcription regulation. MYC putative target genes [Zeller 2006, PMID 17093053]
- Downstream: MYC inhibits (-) ARHGEF11 by transcription regulation. MYC putative target genes [Zeller 2006, PMID 17093053]
- Downstream: MYC activates (+) ADCK2 by transcription regulation. MYC putative target genes [Zeller 2006, PMID 17093053]
- Downstream: MYC inhibits (-) TMEM167B by transcription regulation. MYC putative target genes [Zeller 2006, PMID 17093053]
- Downstream: MYC inhibits (-) GRK3 by transcription regulation. MYC putative target genes [Zeller 2006, PMID 17093053]
- Downstream: MYC activates (+) ADCY3 by transcription regulation. MYC putative target genes [Zeller 2006, PMID 17093053]
- Downstream: MYC inhibits (-) ACE by transcription regulation. MYC putative target genes [Zeller 2006, PMID 17093053]
- Downstream: MYC activates (+) ACBD6 by transcription regulation. MYC putative target genes [Zeller 2006, PMID 17093053]
- Downstream: MYC activates (+) ACP1 by transcription regulation. MYC putative target genes [Zeller 2006, PMID 17093053]
- Downstream: MYC activates (+) SDHAF3 by transcription regulation. MYC putative target genes [Zeller 2006, PMID 17093053]
- Downstream: MYC activates (+) NTMT1 by transcription regulation. MYC putative target genes [Zeller 2006, PMID 17093053]
- Downstream: MYC activates (+) ACTN1 by transcription regulation. MYC putative target genes [Zeller 2006, PMID 17093053]
- Downstream: MYC activates (+) AMN by transcription regulation. MYC putative target genes [Zeller 2006, PMID 17093053]
- Downstream: MYC activates (+) AMMECR1 by transcription regulation. MYC putative target genes [Zeller 2006, PMID 17093053]
- Downstream: MYC inhibits (-) ALOX5 by transcription regulation. MYC putative target genes [Zeller 2006, PMID 17093053]
- Downstream: MYC activates (+) AK2 by transcription regulation. MYC putative target genes [Zeller 2006, PMID 17093053]
- Downstream: MYC activates (+) AGPS by transcription regulation. MYC putative target genes [Zeller 2006, PMID 17093053]
- Downstream: MYC activates (+) ADSL by transcription regulation. MYC putative target genes [Zeller 2006, PMID 17093053]
- Downstream: MYC inhibits (-) AKAP13 by transcription regulation. MYC putative target genes [Zeller 2006, PMID 17093053]
- Downstream: MYC inhibits (-) AKAP11 by transcription regulation. MYC putative target genes [Zeller 2006, PMID 17093053]
- Downstream: MYC activates (+) AKAP1 by transcription regulation. MYC putative target genes [Zeller 2006, PMID 17093053]
- Downstream: MYC activates (+) AK3 by transcription regulation. MYC putative target genes [Zeller 2006, PMID 17093053]
- Downstream: MYC inhibits (-) MIR23B by transcription regulation [Gao 2009, PMID 19219026]
- Downstream: MYC inhibits (-) MIR23A by transcription regulation [Gao 2009, PMID 19219026]
- Downstream: MYC activates (+) ACAT1 by transcription regulation. MYC putative target genes [Zeller 2006, PMID 17093053]
- Downstream: MYC activates (+) ABCD3 by transcription regulation. MYC putative target genes [Zeller 2006, PMID 17093053]
- Downstream: MYC activates (+) ABLIM1 by transcription regulation. MYC putative target genes [Zeller 2006, PMID 17093053]
- Downstream: MYC activates (+) ACACA by transcription regulation. MYC putative target genes [Zeller 2006, PMID 17093053]
- Downstream: MYC inhibits (-) ACSS1 by transcription regulation. MYC putative target genes [Zeller 2006, PMID 17093053]
- Downstream: MYC inhibits (-) CDKN1A by transcription regulation [Vaque 2005, PMID 15528212] [Claassen 2000, PMID 10920185]
- Downstream: MYC inhibits (-) PLAC8 by transcription regulation [Rogulski 2005, PMID 16170375]
- Downstream: MYC inhibits (-) NF-Y by physical interaction, acting on NFYA [Izumi 2001, PMID 11282029]
- Downstream: MYC inhibits (-) NFY by physical interaction, acting on NFYC [Izumi 2001, PMID 11282029]
- Downstream: MYC activates (+) EIF4E by transcription regulation [Sherr 2006, PMID 16915296] [Lin 2008, PMID 18593934]
- Downstream: MYC activates (+) CUL1 by transcription regulation [Sherr 2006, PMID 16915296]
- Downstream: MYC activates (+) CAPN3 by transcription regulation [Sherr 2006, PMID 16915296]
- Downstream: MYC activates (+) TFRC by transcription regulation [Coller 2000, PMID 10737792]
- Downstream: MYC activates (+) ODC1 by transcription regulation [Schuhmacher 2001, PMID 11139609]
- Downstream: MYC activates (+) TFDP1 by transcription regulation [Schuhmacher 2001, PMID 11139609]
- Downstream: MYC activates (+) HSPD1 by transcription regulation [Coller 2000, PMID 10737792]
- Downstream: MYC activates (+) EIF4G1 by transcription regulation [Lin 2008, PMID 18593934]
- Downstream: MYC activates (+) EIF4A1 by transcription regulation [Lin 2008, PMID 18593934]
- Downstream: MYC activates (+) MIR17 by transcription regulation [O'Donnell 2005, PMID 15944709]
- Downstream: MYC activates (+) E2F1 by transcription regulation [O'Donnell 2005, PMID 15944709]
- Downstream: MYC activates (+) BCL2L11 by transcription regulation [Cory S 2002, PMID 12209154]
- Downstream: MYC activates (+) CDKN2A by transcription regulation [Cory S 2002, PMID 12209154]
- Downstream: MYC activates (+) TERT by transcription regulation [Wu 1999, PMID 9988278]
- Downstream: MYC activates (+) CENPK by transcription regulation. MYC putative target genes [Zeller 2006, PMID 17093053]
- Downstream: MYC inhibits (-) IKZF1 by transcription regulation. MYC putative target genes [Zeller 2006, PMID 17093053]
- Downstream: MYC activates (+) ZZZ3 by transcription regulation. MYC putative target genes [Zeller 2006, PMID 17093053]
- Downstream: MYC activates (+) L2HGDH by transcription regulation. MYC putative target genes [Zeller 2006, PMID 17093053]
- Downstream: MYC activates (+) CBS by transcription regulation. MYC putative target genes [Zeller 2006, PMID 17093053]
- Downstream: MYC activates (+) CD47 by transcription regulation. MYC putative target genes [Zeller 2006, PMID 17093053]
- Downstream: MYC activates (+) DCAF13 by transcription regulation. MYC putative target genes [Zeller 2006, PMID 17093053]
- Downstream: MYC activates (+) NOL11 by transcription regulation. MYC putative target genes [Zeller 2006, PMID 17093053]
- Downstream: MYC inhibits (-) FBXO2 by transcription regulation. MYC putative target genes [Zeller 2006, PMID 17093053]
- Downstream: MYC activates (+) ZNF74 by transcription regulation. MYC putative target genes [Zeller 2006, PMID 17093053]
- Downstream: MYC activates (+) ZNF614 by transcription regulation. MYC putative target genes [Zeller 2006, PMID 17093053]
- Downstream: MYC activates (+) ZNF598 by transcription regulation. MYC putative target genes [Zeller 2006, PMID 17093053]
- Downstream: MYC inhibits (-) ZEB2 by transcription regulation. MYC putative target genes [Zeller 2006, PMID 17093053]
- Downstream: MYC inhibits (-) ZFP36 by transcription regulation. MYC putative target genes [Zeller 2006, PMID 17093053]
- Downstream: MYC inhibits (-) ZCCHC7 by transcription regulation. MYC putative target genes [Zeller 2006, PMID 17093053]
- Downstream: MYC activates (+) ZDHHC11 by transcription regulation. MYC putative target genes [Zeller 2006, PMID 17093053]
- Downstream: MYC inhibits (-) ZNF224 by transcription regulation. MYC putative target genes [Zeller 2006, PMID 17093053]
- Downstream: MYC inhibits (-) ZNF302 by transcription regulation. MYC putative target genes [Zeller 2006, PMID 17093053]
- Downstream: MYC inhibits (-) ZFYVE1 by transcription regulation. MYC putative target genes [Zeller 2006, PMID 17093053]
- Downstream: MYC activates (+) ZHX1 by transcription regulation. MYC putative target genes [Zeller 2006, PMID 17093053]
- Downstream: MYC activates (+) GLRX3 by transcription regulation. MYC putative target genes [Zeller 2006, PMID 17093053]
- Downstream: MYC activates (+) TXNRD1 by transcription regulation. MYC putative target genes [Zeller 2006, PMID 17093053]
- Downstream: MYC activates (+) U2AF1 by transcription regulation. MYC putative target genes [Zeller 2006, PMID 17093053]
- Downstream: MYC activates (+) UBE2C by transcription regulation. MYC putative target genes [Zeller 2006, PMID 17093053]
- Downstream: MYC inhibits (-) UBE2D3 by transcription regulation. MYC putative target genes [Zeller 2006, PMID 17093053]
- Downstream: MYC inhibits (-) TTC17 by transcription regulation. MYC putative target genes [Zeller 2006, PMID 17093053]
- Downstream: MYC inhibits (-) TTC9 by transcription regulation. MYC putative target genes [Zeller 2006, PMID 17093053]
- Downstream: MYC activates (+) TTC3 by transcription regulation. MYC putative target genes [Zeller 2006, PMID 17093053]
- Downstream: MYC activates (+) TMX1 by transcription regulation. MYC putative target genes [Zeller 2006, PMID 17093053]
- Downstream: MYC activates (+) TTF2 by transcription regulation. MYC putative target genes [Zeller 2006, PMID 17093053]
- Downstream: MYC activates (+) TRIP13 by transcription regulation. MYC putative target genes [Zeller 2006, PMID 17093053]
- Downstream: MYC activates (+) TRNT1 by transcription regulation. MYC putative target genes [Zeller 2006, PMID 17093053]
- Downstream: MYC inhibits (-) TRIM2 by transcription regulation. MYC putative target genes [Zeller 2006, PMID 17093053]
- Downstream: MYC inhibits (-) TRIM8 by transcription regulation. MYC putative target genes [Zeller 2006, PMID 17093053]
- Downstream: MYC activates (+) STEAP3 by transcription regulation. MYC putative target genes [Zeller 2006, PMID 17093053]
- Downstream: MYC activates (+) TSN by transcription regulation. MYC putative target genes [Zeller 2006, PMID 17093053]
- Downstream: MYC inhibits (-) TRAF1 by transcription regulation. MYC putative target genes [Zeller 2006, PMID 17093053]
- Downstream: MYC activates (+) TOMM70 by transcription regulation. MYC putative target genes [Zeller 2006, PMID 17093053]
- Downstream: MYC activates (+) TOMM20 by transcription regulation. MYC putative target genes [Zeller 2006, PMID 17093053]
- Downstream: MYC inhibits (-) PMEPA1 by transcription regulation. MYC putative target genes [Zeller 2006, PMID 17093053]
- Downstream: MYC activates (+) XPO6 by transcription regulation. MYC putative target genes [Zeller 2006, PMID 17093053]
- Downstream: MYC inhibits (-) ZBTB4 by transcription regulation. MYC putative target genes [Zeller 2006, PMID 17093053]
- Downstream: MYC inhibits (-) PARP12 by transcription regulation. MYC putative target genes [Zeller 2006, PMID 17093053]
- Downstream: MYC activates (+) GET1 by transcription regulation. MYC putative target genes [Zeller 2006, PMID 17093053]
- Downstream: MYC activates (+) WDR4 by transcription regulation. MYC putative target genes [Zeller 2006, PMID 17093053]
- Downstream: MYC activates (+) XPO5 by transcription regulation. MYC putative target genes [Zeller 2006, PMID 17093053]
- Downstream: MYC activates (+) XPO4 by transcription regulation. MYC putative target genes [Zeller 2006, PMID 17093053]
- Downstream: MYC inhibits (-) WDFY2 by transcription regulation. MYC putative target genes [Zeller 2006, PMID 17093053]
- Downstream: MYC inhibits (-) WDR37 by transcription regulation. MYC putative target genes [Zeller 2006, PMID 17093053]
- Downstream: MYC activates (+) WDR18 by transcription regulation. MYC putative target genes [Zeller 2006, PMID 17093053]
- Downstream: MYC activates (+) WARS2 by transcription regulation. MYC putative target genes [Zeller 2006, PMID 17093053]
- Downstream: MYC inhibits (-) WIPF1 by transcription regulation. MYC putative target genes [Zeller 2006, PMID 17093053]
- Downstream: MYC inhibits (-) VAV2 by transcription regulation. MYC putative target genes [Zeller 2006, PMID 17093053]
- Downstream: MYC activates (+) VDAC1 by transcription regulation. MYC putative target genes [Zeller 2006, PMID 17093053]
- Downstream: MYC inhibits (-) KDM6A by transcription regulation. MYC putative target genes [Zeller 2006, PMID 17093053]
- Downstream: MYC inhibits (-) UTRN by transcription regulation. MYC putative target genes [Zeller 2006, PMID 17093053]
- Downstream: MYC activates (+) USP14 by transcription regulation. MYC putative target genes [Zeller 2006, PMID 17093053]
- Downstream: MYC inhibits (-) UGCG by transcription regulation. MYC putative target genes [Zeller 2006, PMID 17093053]
- Downstream: MYC inhibits (-) UCP2 by transcription regulation. MYC putative target genes [Zeller 2006, PMID 17093053]
- Downstream: MYC activates (+) UBQLN1 by transcription regulation. MYC putative target genes [Zeller 2006, PMID 17093053]
- Downstream: MYC inhibits (-) SORL1 by transcription regulation. MYC putative target genes [Zeller 2006, PMID 17093053]
- Downstream: MYC inhibits (-) STARD10 by transcription regulation. MYC putative target genes [Zeller 2006, PMID 17093053]
- Downstream: MYC activates (+) SRP72 by transcription regulation. MYC putative target genes [Zeller 2006, PMID 17093053]
- Downstream: MYC inhibits (-) SPRED2 by transcription regulation. MYC putative target genes [Zeller 2006, PMID 17093053]
- Downstream: MYC activates (+) SPATA13 by transcription regulation. MYC putative target genes [Zeller 2006, PMID 17093053]
- Downstream: MYC activates (+) SOX12 by transcription regulation. MYC putative target genes [Zeller 2006, PMID 17093053]
- Downstream: MYC activates (+) ST7 by transcription regulation. MYC putative target genes [Zeller 2006, PMID 17093053]
- Downstream: MYC activates (+) SSR3 by transcription regulation. MYC putative target genes [Zeller 2006, PMID 17093053]
- Downstream: MYC inhibits (-) SSBP3 by transcription regulation. MYC putative target genes [Zeller 2006, PMID 17093053]
- Downstream: MYC activates (+) SRPRB by transcription regulation. MYC putative target genes [Zeller 2006, PMID 17093053]
- Downstream: MYC activates (+) SORD by transcription regulation. MYC putative target genes [Zeller 2006, PMID 17093053]
- Downstream: MYC inhibits (-) SOCS3 by transcription regulation. MYC putative target genes [Zeller 2006, PMID 17093053]
- Downstream: MYC activates (+) SMC2 by transcription regulation. MYC putative target genes [Zeller 2006, PMID 17093053]
- Downstream: MYC inhibits (-) SLU7 by transcription regulation. MYC putative target genes [Zeller 2006, PMID 17093053]
- Downstream: MYC activates (+) SNRPB2 by transcription regulation. MYC putative target genes [Zeller 2006, PMID 17093053]
- Downstream: MYC activates (+) SMYD2 by transcription regulation. MYC putative target genes [Zeller 2006, PMID 17093053]
- Downstream: MYC activates (+) SNX5 by transcription regulation. MYC putative target genes [Zeller 2006, PMID 17093053]
- Downstream: MYC activates (+) SNRPD1 by transcription regulation. MYC putative target genes [Zeller 2006, PMID 17093053]
- Downstream: MYC inhibits (-) SOCS1 by transcription regulation. MYC putative target genes [Zeller 2006, PMID 17093053]
- Downstream: MYC inhibits (-) SNX9 by transcription regulation. MYC putative target genes [Zeller 2006, PMID 17093053]
- Downstream: MYC inhibits (-) TCIRG1 by transcription regulation. MYC putative target genes [Zeller 2006, PMID 17093053]
- Downstream: MYC inhibits (-) TFEB by transcription regulation. MYC putative target genes [Zeller 2006, PMID 17093053]
- Downstream: MYC activates (+) TBCE by transcription regulation. MYC putative target genes [Zeller 2006, PMID 17093053]
- Downstream: MYC inhibits (-) TLR4 by transcription regulation. MYC putative target genes [Zeller 2006, PMID 17093053]
- Downstream: MYC inhibits (-) TLE3 by transcription regulation. MYC putative target genes [Zeller 2006, PMID 17093053]
- Downstream: MYC activates (+) TKT by transcription regulation. MYC putative target genes [Zeller 2006, PMID 17093053]
- Downstream: MYC activates (+) CAND1 by transcription regulation. MYC putative target genes [Zeller 2006, PMID 17093053]
- Downstream: MYC activates (+) DNAJC19 by transcription regulation. MYC putative target genes [Zeller 2006, PMID 17093053]
- Downstream: MYC inhibits (-) MED13L by transcription regulation. MYC putative target genes [Zeller 2006, PMID 17093053]
- Downstream: MYC inhibits (-) TGOLN2 by transcription regulation. MYC putative target genes [Zeller 2006, PMID 17093053]
- Downstream: MYC inhibits (-) STAT3 by transcription regulation. MYC putative target genes [Zeller 2006, PMID 17093053]
- Downstream: MYC activates (+) CENPX by transcription regulation. MYC putative target genes [Zeller 2006, PMID 17093053]
- Downstream: MYC inhibits (-) NFKBID by transcription regulation. MYC putative target genes [Zeller 2006, PMID 17093053]
- Downstream: MYC activates (+) SYNGR3 by transcription regulation. MYC putative target genes [Zeller 2006, PMID 17093053]
- Downstream: MYC inhibits (-) TBC1D5 by transcription regulation. MYC putative target genes [Zeller 2006, PMID 17093053]
- Downstream: MYC activates (+) TBC1D4 by transcription regulation. MYC putative target genes [Zeller 2006, PMID 17093053]
- Downstream: MYC activates (+) SUCLG2 by transcription regulation. MYC putative target genes [Zeller 2006, PMID 17093053]
- Downstream: MYC inhibits (-) STRBP by transcription regulation. MYC putative target genes [Zeller 2006, PMID 17093053]
- Downstream: MYC inhibits (-) SYK by transcription regulation. MYC putative target genes [Zeller 2006, PMID 17093053]
- Downstream: MYC inhibits (-) SWAP70 by transcription regulation. MYC putative target genes [Zeller 2006, PMID 17093053]
- Downstream: MYC activates (+) CDC25A by transcription regulation [Luscher B 2001, PMID 11602341]
- Downstream: MYC activates (+) CCND2 by transcription regulation [Luscher B 2001, PMID 11602341]
- Downstream: MYC activates (+) CDK4 by transcription regulation [Zeller 2006, PMID 17093053] [Luscher B 2001, PMID 11602341]
- Downstream: MYC activates (+) RAP1GDS1 by transcription regulation. MYC putative target genes [Zeller 2006, PMID 17093053]
- Downstream: MYC activates (+) SYNCRIP by transcription regulation. MYC putative target genes [Zeller 2006, PMID 17093053]
- Downstream: MYC activates (+) LRRC59 by transcription regulation. MYC putative target genes [Zeller 2006, PMID 17093053]
- Downstream: MYC activates (+) OLA1 by transcription regulation. MYC putative target genes [Zeller 2006, PMID 17093053]
- Downstream: MYC inhibits (-) SEPTIN9 by transcription regulation. MYC putative target genes [Zeller 2006, PMID 17093053]
- Downstream: MYC activates (+) PDIA5 by transcription regulation. MYC putative target genes [Zeller 2006, PMID 17093053]
- Downstream: MYC activates (+) GTPBP10 by transcription regulation. MYC putative target genes [Zeller 2006, PMID 17093053]
- Downstream: MYC activates (+) LYRM7 by transcription regulation. MYC putative target genes [Zeller 2006, PMID 17093053]
- Downstream: MYC activates (+) XPNPEP3 by transcription regulation. MYC putative target genes [Zeller 2006, PMID 17093053]
- Downstream: MYC inhibits (-) SMAP2 by transcription regulation. MYC putative target genes [Zeller 2006, PMID 17093053]
- Downstream: MYC inhibits (-) ANKDD1A by transcription regulation. MYC putative target genes [Zeller 2006, PMID 17093053]
- Downstream: MYC inhibits (-) ASPHD2 by transcription regulation. MYC putative target genes [Zeller 2006, PMID 17093053]
- Downstream: MYC inhibits (-) ZNF827 by transcription regulation. MYC putative target genes [Zeller 2006, PMID 17093053]
- Downstream: MYC activates (+) PLD6 by transcription regulation. MYC putative target genes [Zeller 2006, PMID 17093053]
- Downstream: MYC inhibits (-) ANKRD13D by transcription regulation. MYC putative target genes [Zeller 2006, PMID 17093053]
- Downstream: MYC activates (+) CCDC124 by transcription regulation. MYC putative target genes [Zeller 2006, PMID 17093053]
- Downstream: MYC inhibits (-) PCMTD1 by transcription regulation. MYC putative target genes [Zeller 2006, PMID 17093053]
- Downstream: MYC inhibits (-) PLD4 by transcription regulation. MYC putative target genes [Zeller 2006, PMID 17093053]
- Downstream: MYC inhibits (-) PPP1R21 by transcription regulation. MYC putative target genes [Zeller 2006, PMID 17093053]
- Downstream: MYC activates (+) LARP1B by transcription regulation. MYC putative target genes [Zeller 2006, PMID 17093053]
- Downstream: MYC activates (+) ASH1L by transcription regulation. MYC putative target genes [Zeller 2006, PMID 17093053]
- Downstream: MYC activates (+) LARP1 by transcription regulation. MYC putative target genes [Zeller 2006, PMID 17093053]
- Interacts with: EP300 (Y2H) [PMID 17145710]; HBP1 (Y2H) [PMID 20008325]; EFTUD2 (IP) [PMID 17353931]; PRPF8 (IP) [PMID 17353931]; MYO1B (IP) [PMID 17353931]; MCM7 (IP) [PMID 17353931]; MKLN1 (IP) [PMID 17353931]; STAGA (IP) [PMID 12660246]; ARF1 (IP) [PMID 17289033]; SWI/SNF (IP) [PMID 10319872, 19234532]; METTL13 (IP) [PMID 17353931]; HEATR1 (IP) [PMID 17353931]; TBP (IP) [PMID 16713569]; GTF3C3 (IP) [PMID 17353931]; SP1 (IP) [PMID 16713569]; SF3B1 (Y2H) [PMID 20936779]; NUP205 (IP) [PMID 17353931]; SMARCA4 (IP) [PMID 17353931]; SMARCB1 (IP) [PMID 10319872, 19234532]; NMI (Y2H) [PMID 17145710]; SKP1 (IP) [PMID 16376880]; SKP2 (Y2H) [PMID 16376880, 17145710]; FANCI (IP) [PMID 17353931]; ARHGEF2 (IP) [PMID 17353931]; PDS5A (IP) [PMID 17353931]
- Interacts with: KDM5B (IP) [PMID 17311883]; HNRNPC (IP) [PMID 17353931]; DDX24 (IP) [PMID 17353931]; HNF4A [PMID 17885207]; RPL11 (IP) [PMID 17599065]; EXOC4 (IP) [PMID 17353931]; MYBBP1A (IP) [PMID 17353931]; TRRAP (Y2H) [PMID 12660246, 17145710]; MAX (Y2H) [PMID 9680483, 17145710, 17353931]; GEMIN4 (IP) [PMID 17353931]; RELA (IP) [PMID 16713569]; NUP93 (IP) [PMID 17353931]; MSH6 (IP) [PMID 17353931]; FBXW7 (Y2H) [PMID 17145710, 20399964]; SMAD3 [PMID 11804592]; SMAD2 [PMID 11804592]; MAPK8 (IP) [PMID 16713569]; SNRNP200 (IP) [PMID 17353931]; POLE (IP) [PMID 17353931]; UBC (IP) [PMID 16376880]; ZBTB17 (Y2H) [PMID 11283613, 17145710, 20697356]; CCAR2 (IP) [PMID 17353931]; CUL1 (IP) [PMID 16376880]; GCN1 (IP) [PMID 17353931]; BRCA1 (IP) [PMID 11916966, 16713569]
- Interacts with: SNIP1 (Y2H) [PMID 17145710]; KDM5A (IP) [PMID 17311883]